Reaction: 2 D-glucose (MNXM1364061) = Cellobiose (MNXM726891) + H2O (WATER)
Not balanced or not checked.
Compounds:
- D-glucose (MNXM1364061; chebi:4167), C6H12O6, charge 0, SMILES OC[C@H]1OC(O)[C@H](O)[C@@H](O)[C@@H]1O
- Cellobiose (MNXM726891; keggG:G00289)
- H2O (WATER; mnx:WATER), H2O, charge 0, SMILES [H]O[H]

The same reaction in each source database:
- KEGG: Cellobiose + H2O <=> 2 D-Glucose

Names: glucan 1,4-beta-glucosidase
EC numbers: 3.2.1.74 (glucan 1,4-beta-glucosidase)
Source identifiers: KEGG R06104
MetaNetX MNXR151543
